CCT3 mutation
KEGG variant 7203v1, Homo sapiens
Type: Loss of function
Gene: CCT3  T-complex protein 1 subunit gamma isoform a

## Variations
- mutations; OmimVar: 600114

## Networks
- Telomere length regulation (nt06510)

## Diseases
- Brain malformations and seizures by impaired function of TRiC (H02843)

## References
- Kraft F et al. Brain malformations and seizures by impaired chaperonin function of TRiC. Science 386:516-525 (2024) doi:10.1126/science.adp8721
